Organism: Yersinia pestis bv. Antiqua (strain Nepal516)

Sub-pathway: UDP-4-deoxy-4-formamido-beta-L-arabinose from UDP-alpha-D-glucuronate
Step 1 of 3: Bifunctional polymyxin resistance protein ArnA, gene arnA (YPN_1874), UniProt Q1CIH7, EC 2.1.2.13, 1.1.1.305
  UDP-alpha-D-glucuronate + NAD(+) = UDP-beta-L-threo-pentopyranos-4-ulose + CO2 + NADH [RHEA:24702]
  UDP-4-amino-4-deoxy-beta-L-arabinose + (6R)-10-formyltetrahydrofolate = UDP-4-deoxy-4-formamido-beta-L-arabinose + (6S)-5,6,7,8-tetrahydrofolate + H(+) [RHEA:24706]
  Function: Bifunctional enzyme that catalyzes the oxidative decarboxylation of UDP-glucuronic acid (UDP-GlcUA) to UDP-4-keto-arabinose (UDP-Ara4O) and the addition of a formyl group to UDP-4-amino-4-deoxy-L-arabinose (UDP-L-Ara4N) to form UDP-L-4-formamido-arabinose (UDP-L-Ara4FN). The modified arabinose is attached to lipid A and is required for resistance to polymyxin and cationic antimicrobial peptides.
  Evidence for the pathway: by sequence model
Step 2 of 3: UDP-4-amino-4-deoxy-L-arabinose--oxoglutarate aminotransferase, gene arnB (YPN_1876), UniProt Q1CIH5, EC 2.6.1.87
  UDP-4-amino-4-deoxy-beta-L-arabinose + 2-oxoglutarate = UDP-beta-L-threo-pentopyranos-4-ulose + L-glutamate [RHEA:24710]
  Cofactors: pyridoxal 5'-phosphate
  Evidence for the pathway: by sequence model
Step 3 of 3: Bifunctional polymyxin resistance protein ArnA, gene arnA (YPN_1874), UniProt Q1CIH7, EC 2.1.2.13, 1.1.1.305
  UDP-alpha-D-glucuronate + NAD(+) = UDP-beta-L-threo-pentopyranos-4-ulose + CO2 + NADH [RHEA:24702]
  UDP-4-amino-4-deoxy-beta-L-arabinose + (6R)-10-formyltetrahydrofolate = UDP-4-deoxy-4-formamido-beta-L-arabinose + (6S)-5,6,7,8-tetrahydrofolate + H(+) [RHEA:24706]
  Function: Bifunctional enzyme that catalyzes the oxidative decarboxylation of UDP-glucuronic acid (UDP-GlcUA) to UDP-4-keto-arabinose (UDP-Ara4O) and the addition of a formyl group to UDP-4-amino-4-deoxy-L-arabinose (UDP-L-Ara4N) to form UDP-L-4-formamido-arabinose (UDP-L-Ara4FN). The modified arabinose is attached to lipid A and is required for resistance to polymyxin and cationic antimicrobial peptides.
  Evidence for the pathway: by sequence model

Pathway: UDP-4-deoxy-4-formamido-beta-L-arabinose biosynthesis (nucleotide-sugar biosynthesis) in Yersinia pestis bv. Antiqua (strain Nepal516).
